Organism: Mus musculus

Receptors in cell-cell communication lists:
- A2APM2: listed by OmniPath ligrecextra; PMID 11381077
- Itga2 (Integrin alpha-2): listed by OmniPath ligrecextra; PMID 11359774, 11359786

Ligand: G5E8A9